Possible Homo sapiens genes, matched automatically to the figure's text: BAS, MTOR, POSTN, AHR, ILK, NLRP3, TNF

Caption: Mechanism diagram of gut microbiota-mediated pathogenesis in HCC via the gut–liver axis. The figure integrates key pathways through which gut microbial metabolites influence HCC development in a context-dependent manner. BAs signaling: Hydrophobic BAs (e.g., DCA) promote DNA damage, inflammasome activation, and suppression of anti-tumor immunity, while hydrophilic BAs (e.g., UDCA) exert protective effects via FXR/TGR5 activation and ER stress alleviation. SCFAs metabolism: SCFAs (butyrate, acetate, propionate) modulate HDAC activity, GPR43 signaling, and immune cell functions (e.g., ILC3s, CD8+ T cells), with outcomes depending on concentration, receptor expression, and microenvironmental pH. TMAO pathway: TMAO derived from gut microbial metabolism of choline promotes HCC progression via MAPK/ERK and ILK/AKT/mTOR axes, while its reduction attenuates fibrosis and inflammatory signaling. Indole metabolite network: Microbial tryptophan metabolites (e.g., IPA, I3P) differentially activate AhR, leading to either enhanced anti-tumor immunity (via T cell stemness) or immune tolerance and MYC-driven proliferation, depending on metabolite species and tumor-immune context. LPS-triggered cascade: LPS translocation activates TLR4-mediated NLRP3 inflammasome, mtDNA-cGAS-STING signaling, and hepatic stellate cell transdifferentiation, driving chronic inflammation, fibrosis, and tumor progression. In the diagram, the black arrow indicates the direction of movement, orange arrows indicate pro-carcinogenic pathways, while blue arrows denote tumor-suppressive pathways
Paper: The Dual Role of Gut Microbiota and Their Metabolites in Hepatocellular Carcinoma: A Context-Dependent Framework. Shuyu Zuo, et al. Microorganisms. 2026 Jan;14(1). PMC12844408, F3
Pathway figure: Mechanism diagram of gut microbiota-mediated pathogenesis in HCC via the gut–liver axis
